protein-lysine N-methyltransferase EEF2KMT
KEGG ortholog K22696
Symbol: EEF2KMT
EC: 2.1.1.-

## Functional classification
KEGG Orthology (KO) > Brite Hierarchies > Protein families: genetic information processing > Translation factors
Translation factors > Eukaryotic type > Elongation factors > Elongation associated factors

## Genes in model organisms
Homo sapiens (human): 128966622, EEF2KMT, FAM86B2, FAM86B1
Mus musculus (house mouse): Eef2kmt
Drosophila melanogaster (fruit fly): CG7889
Saccharomyces cerevisiae (budding yeast): EFM3
Arabidopsis thaliana (thale cress): AT3G05190, AT5G27400, AT5G27410
Rattus norvegicus (rat): Eef2kmt
Danio rerio (zebrafish): eef2kmt
Schizosaccharomyces pombe (fission yeast): efm3
Oryza sativa japonica (Japanese rice): 4337774, 9270815

## References
Davydova E et al. Identification and characterization of a novel evolutionarily conserved lysine-specific methyltransferase targeting eukaryotic translation elongation factor 2 (eEF2). J Biol Chem 289:30499-510 (2014) doi:10.1074/jbc.M114.601658
